# mRNA guanylyltransferase
KEGG ortholog K00987
Symbol: CEG1
EC: 2.7.7.50

[Reactions catalysed]
  GTP + (5')ppPur-mRNA <=> Diphosphate + G(5')pppPur-mRNA (R03828)

[Functional classification]
  KEGG Orthology (KO) > Brite Hierarchies > Protein families: genetic information processing > Messenger RNA biogenesis
  Enzymes > 2. Transferases > 2.7  Transferring phosphorus-containing groups > 2.7.7  Nucleotidyltransferases > 2.7.7.50  mRNA guanylyltransferase
  Messenger RNA biogenesis > Eukaryotic type > mRNA processing factors > 5' end processing > Capping factors

[Genes in model organisms]
  Saccharomyces cerevisiae (budding yeast): CEG1
  Schizosaccharomyces pombe (fission yeast): ceg1

[Cross-references]
  GO: 0004484

[References]
  Lidschreiber M et al. Cap completion and C-terminal repeat domain kinase recruitment underlie the initiation-elongation transition of RNA polymerase II. Mol Cell Biol 33:3805-16 (2013) PMID:23878398
